Ortholog: fatty acid-binding protein 2, intestinal
KEGG ortholog K08751
Symbol: FABP2

[Pathways]
- PPAR signaling pathway (map03320)
- Fat digestion and absorption (map04975)

[Genes in model organisms]
- Homo sapiens (human): FABP2
- Mus musculus (house mouse): Fabp2
- Rattus norvegicus (rat): Fabp2
- Danio rerio (zebrafish): fabp2

[References]
- Storch J and Thumser AE. Tissue-specific functions in the fatty acid-binding protein family. J Biol Chem 285:32679-83 (2010) doi:10.1074/jbc.R110.135210
- Vassileva G et al. The intestinal fatty acid binding protein is not essential for dietary fat absorption in mice. FASEB J 14:2040-6 (2000) doi:10.1096/fj.99-0959com
